Rimantadine
KEGG compound C07236

Properties
* Formula: C12H21N
* Exact mass: 179.1674
* Mol weight: 179.3018

Comment
* Same as: D08483

Cross-references
* CAS: 13392-28-4
* PubChem: 9445
* NIKKAJI: J8.105A
